Reaction: epsilon-Hydroxyhexanoyl-L-glutamyl-L-leucyl-2,3-diaminopropionyl-L-valyl-L-aspartyl-D-leucyl-L-leucyl-N-acetylcysteamine thioester <-> H2O + N-Acetylcysteamine + Surfactin containing Dap(3)/epsilon-Hydroxyhexanoyl fatty acid (SABIO-RK)

Bacillus subtilis: Thiolester hydrolases (EC 3.1.2), srfAD (Q08788). Source: Characterization of the surfactin synthetase C-terminal thioesterase domain as a cyclic depsipeptide synthase (PMID 12416979).
  epsilon-Hydroxyhexanoyl-L-glutamyl-L-leucyl-2,3-diaminopropionyl-L-valyl-L-aspartyl-D-leucyl-L-leucyl-N-acetylcysteamine thioester => H2O + N-Acetylcysteamine + Surfactin containing Dap(3)/epsilon-Hydroxyhexanoyl fatty acid